EC 5.6.2.2: DNA topoisomerase (ATP-hydrolysing) (BRENDA) (part 7 of 13)

Woo, S.; Kang, D.; Kim, J.; Lee, C.; Lee, E.; Jahng, Y.; Kwon, Y.; Na, Y. Synthesis, cytotoxicity and topoisomerase II inhibition study of new thioxanthone analogues (2008), Bull. Korean Chem. Soc., 29, 471-474.
Organisms: Homo sapiens
Substrates and products: supercoiled DNA + ATP + H2O -> catenated DNA networks + ADP + phosphate
Cofactors: ATP
Inhibitors (-): 1-hydroxy-3-(2',3'-epoxypropoxy)thioxanthone (21% inhibition at 0.1 mM); 1-hydroxy-3-(3'-chloro-2'-hydroxy-1'-propoxy)thioxanthone (84% inhibition at 0.1 mM); 1-hydroxy-3-(3'-chloro-2'-thioyl-1'-propoxy)thioxanthone (16% inhibition at 0.1 mM); etoposide (70% inhibition at 0.1 mM); not inhibited by 1-hydroxy-3-(2',3'-thioepoxypropoxy)thioxanthone
Names used: Topoisomerase II

Navarro, M.S.; Bachant, J. RanBP2: a tumor suppressor with a new twist on TopoII, SUMO, and centromeres (2008), Cancer Cell, 13, 293-295.
Organisms: Mus musculus
Natural substrates and products: TopoIIalpha is essential for chromosome segregation performing the DNA surgery necessary to decatenate replicated chromosomes
Substrates and products: supercoiled DNA + ATP + H2O -> catenated DNA networks + ADP + phosphate
Cofactors: ATP
Activators (+): RanBP2 (acts as a small ubiquitin-like modifier ligase fΓΌr TopoII and is required for the stabilizing sumolyation of the enzyme); small ubiquitin-like modifier
Names used: topoIIalpha; Topoisomerase II

Agostinho, M.; Santos, V.; Ferreira, F.; Costa, R.; Cardoso, J.; Pinheiro, I.; Rino, J.; Jaffray, E.; Hay, R.T.; Ferreira, J. Conjugation of human topoisomerase 2 alpha with small ubiquitin-like modifiers 2/3 in response to topoisomerase inhibitors: cell cycle stage and chromosome domain specificity (2008), Cancer Res., 68, 2409-2418.
Organisms: Homo sapiens
Substrates and products: supercoiled DNA + ATP + H2O -> catenated DNA networks + ADP + phosphate
Cofactors: ATP
Activators (+): PIASy (small ubiquitin-like modifier ligase for topoisomerase 2 alpha); small ubiquitin-like modifier 1 (required for the mitotic function of the enzyme); small ubiquitin-like modifier 2 (required for the mitotic function of the enzyme); small ubiquitin-like modifier 3 (required for the mitotic function of the enzyme)
Inhibitors (-): doxorubicin (also called adriamycin); etoposide; ICRF-187
Localisation: chromosome
Source tissue: HeLa cell
Post-translational modification: sumoylation
Names used: topoisomerase 2 alpha

Barret, J.M.; Kruczynski, A.; Vispe, S.; Annereau, J.P.; Brel, V.; Guminski, Y.; Delcros, J.G.; Lansiaux, A.; Guilbaud, N.; Imbert, T.; Bailly, C. F14512, a potent antitumor agent targeting topoisomerase II vectored into cancer cells via the polyamine transport system (2008), Cancer Res., 68, 9845-9853.
Organisms: Cricetulus griseus
Substrates and products: supercoiled DNA + ATP + H2O -> catenated DNA networks + ADP + phosphate
Cofactors: ATP
Inhibitors (-): etoposide; F14512 (potent inhibitor, decreased sensitivity of L-1210 cells to F14512 in the presence of putrescine, spermidine, and spermine)
IC50: 0.00000026 mM for F14512 (in CHO-XRS6 cells); 0.0000109 mM for F14512 (in CHO-K1 cells); 0.00012 mM for F14512 (in CHO cells); 0.000194 mM for etoposide (in CHO-K1 cells); 0.000418 mM for etoposide (in CHO-XRS6 cells); 0.0087 mM for F14512 (in CHO-MG cells)
Source tissue: CHO cell; CHO-K1 cell; CHO-MG cell; CHO-XRS6 cell; L-1210 cell
Names used: Topoisomerase II

Dawlaty, M.M.; Malureanu, L.; Jeganathan, K.B.; Kao, E.; Sustmann, C.; Tahk, S.; Shuai, K.; Grosschedl, R.; van Deursen, J.M. Resolution of sister centromeres requires RanBP2-mediated SUMOylation of topoisomerase IIalpha (2008), Cell, 133, 103-115.
Organisms: Mus musculus
Substrates and products: supercoiled DNA + ATP + H2O -> catenated DNA networks + ADP + phosphate
Cofactors: ATP
Activators (+): RanBP2 (RanBP2 sumoylates Topo IIalpha, this modification is required for its proper localization to inner centromeres during mitosis, RanBP2 insufficient mice are prone to carcinogen-induced and spontaneous tumors)
Localisation: centromere
Source tissue: MEF cell
Post-translational modification: sumoylation (RanBP2 sumoylates Topo IIalpha in mitosis, this modification is required for its proper localization to inner centromeres)
Names used: Topo IIalpha (isoform); topoisomerase IIalpha

Bandele, O.J.; Clawson, S.J.; Osheroff, N. Dietary polyphenols as topoisomerase II poisons: B ring and C ring substituents determine the mechanism of enzyme-mediated DNA cleavage enhancement (2008), Chem. Res. Toxicol., 21, 1253-1260.
Organisms: Homo sapiens
Substrates and products: supercoiled DNA + ATP + H2O -> catenated DNA networks + ADP + phosphate
Cofactors: ATP
Inhibitors (-): (-)-epigallocatechin (redox-dependent topoisomerase II poison); (-)-epigallocatechin gallate (redox-dependent topoisomerase II poison); kaempferol; not inhibited by (-)-epicatechin gallate and (-)-epicatechin; myricetin; quercetin
Names used: topoisomerase IIalpha

Bandele, O.J.; Osheroff, N. (-)-Epigallocatechin gallate, a major constituent of green tea, poisons human type II topoisomerases (2008), Chem. Res. Toxicol., 21, 936-943.
Organisms: Homo sapiens
Substrates and products: supercoiled DNA + ATP + H2O -> catenated DNA networks + ADP + phosphate
Cofactors: ATP
Inhibitors (-): (-)-epigallocatechin gallate (redox-dependent topoisomerase II poison that acts by covalently adducting to the enzyme, inhibits the DNA cleavage activities of topoisomerase IIalpha and beta when incubated with either enzyme prior to the addition of DNA, exposure of (-)-epigallocatechin gallate to dithiothreitol prior to its addition to DNA cleavage assays abrogates the effects of the catechin on DNA scission); etoposide; genistein
Names used: topoisomerase IIalpha (isoform); topoisomerase IIbeta (isoform)

Quan, Z.W.; Yue, J.N.; Li, J.Y.; Qin, Y.Y.; Guo, R.S.; Li, S.G. Somatostatin elevates topoisomerase II alpha and enhances the cytotoxic effect of doxorubicin on gallbladder cancer cells (2008), Chemotherapy, 54, 431-437.
Organisms: Homo sapiens
Substrates and products: supercoiled DNA + ATP + H2O -> catenated DNA networks + ADP + phosphate
Cofactors: ATP
Activators (+): Somatostatin (elevates topoisomerase II alpha expression)
Inhibitors (-): doxorubicin
Source tissue: gall bladder cancer cell; GBC-SD cell
Names used: Topo IIalpha; topoisomerase II alpha

Iwabata, K.; Sakaguchi, K. Lim15/Dmc1 enhances DNA topoisomerase II catenation activity independent of sequence homology (2008), Chromosoma, 117, 297-302.
Organisms: Coprinopsis cinerea
Substrates and products: supercoiled DNA + ATP + H2O -> catenated DNA networks + ADP + phosphate
Cofactors: ATP
Activators (+): Lim15 (enhances DNA topoisomerase II catenation activity, the percentage of reaction products is about 3fold higher in the presence of 0.00192 mM Lim15 than when 30 nM Lim15 is used)
Cloning: histidine-tagged full-length TopII protein is expressed using the BAC-TOBAC HT baculovirus expression system
Names used: DNA topoisomerase II; TopII

Di Leo, A.; Biganzoli, L.; Claudino, W.; Licitra, S.; Pestrin, M.; Larsimont, D. Topoisomerase II alpha as a marker predicting anthracyclines activity in early breast cancer patients: ready for the primetime? (2008), Eur. J. Cancer, 44, 2791-2798.
Organisms: Homo sapiens
Substrates and products: supercoiled DNA + ATP + H2O -> catenated DNA networks + ADP + phosphate
Cofactors: ATP
Activators (+): topo II gene amplification is associated with increased tumour sensitivity to anthracyclines
Application: medicine (topoisomerase II alpha is a marker predicting anthracyclines activity in early breast cancer patients)
Names used: topo II; topoisomerase II alpha

Singh, G.; Thakur, M.; Chakraborti, P.K.; Dey, C.S. Evidence for the presence of R250G mutation at the ATPase domain of topoisomerase II in an arsenite-resistant Leishmania donovani exhibiting a differential drug inhibition profile (2009), Int. J. Antimicrob. Agents, 33, 80-85.
Organisms: Leishmania donovani, Leishmania donovani MHOM/80/IN/Dd8
Protein: TOP2 (Q9XZN0) [Leishmania donovani, Leishmania donovani MHOM/80/IN/Dd8]
Substrates and products: supercoiled DNA + ATP + H2O -> catenated DNA networks + ADP + phosphate [Leishmania donovani, Leishmania donovani MHOM/80/IN/Dd8]
Cofactors: ATP [Leishmania donovani]
Inhibitors (-): actinomycin D [Leishmania donovani]; arsenite [Leishmania donovani]; doxorubicin [Leishmania donovani]; novobiocin [Leishmania donovani]; Pentamidine [Leishmania donovani]
Variants: R250G (point mutation in the ATPase domain of topo II leading to arsenite resistance) [Leishmania donovani]
Purification: partially purified [Leishmania donovani]
Names used: topo II [Leishmania donovani]; Topoisomerase II [Leishmania donovani]

Lopez-Lazaro, M.; Willmore, E.; Elliott, S.L.; Austin, C.A. Selenite induces topoisomerase I and II-DNA complexes in K562 leukemia cells (2008), Int. J. Cancer, 123, 2217-2221.
Organisms: Homo sapiens
Inhibitors (-): Selenite (selenite induces topoisomerase II-DNA complexes in K562 cells)
Source tissue: K-562 cell (K-562 leukemia cell)
Application: drug development (enzyme is target of several useful anticancer drugs)
Names used: DNA topoisomerase II; topo II; Topoisomerase II

Wang, W.; Rupasinghe, S.G.; Schuler, M.A.; Gonzalez de Mejia, E. Identification and characterization of topoisomerase II inhibitory peptides from soy protein hydrolysates (2008), J. Agric. Food Chem., 56, 6267-6277.
Organisms: Homo sapiens
Substrates and products: supercoiled DNA + ATP + H2O -> catenated DNA networks + ADP + phosphate
Cofactors: ATP
Inhibitors (-): FEITPEKNPQ (inhibits human topoisomerase II activity through binding to the active site of the CTD domain); IETWNPNNKP (inhibits human topoisomerase II activity through binding to the active site of the CTD domain); soy protein hydrolysate inhibits 61% of topoisomerase II activity at 0.5 mg/ml; VFDGEL (inhibits human topoisomerase II activity through binding to the active site of the CTD domain)
IC50: 2.4 mM for FEITPEKNPQ (in 50 mM Tris-HCl (pH 8.0)); 4 mM for IETWNPNNKP (in 50 mM Tris-HCl (pH 8.0)); 7.9 mM for VFDGEL (in 50 mM Tris-HCl (pH 8.0))
Names used: topoisomerase IIalpha

Pritchard, K.I.; Messersmith, H.; Elavathil, L.; Trudeau, M.; OMalley, F.; Dhesy-Thind, B. HER-2 and topoisomerase II as predictors of response to chemotherapy (2008), J. Clin. Oncol., 26, 736-744.
Organisms: Homo sapiens
Substrates and products: supercoiled DNA + ATP + H2O -> catenated DNA networks + ADP + phosphate
Cofactors: ATP
Inhibitors (-): doxorubicin
Source tissue: breast cancer cell
Names used: topoisomerase IIalpha

Oksuzoglu, E.; Tekiner-Gulbas, B.; Alper, S.; Temiz-Arpaci, O.; Ertan, T.; Yildiz, I.; Diril, N.; Sener-Aki, E.; Yalcin, I. Some benzoxazoles and benzimidazoles as DNA topoisomerase I and II inhibitors (2008), J. Enzyme Inhib. Med. Chem., 23, 37-42.
Organisms: Bos taurus
Protein: Q7M3G2 (Q7M3G2: fragments)
Substrates and products: supercoiled DNA + ATP + H2O -> catenated DNA networks + ADP + phosphate
Cofactors: ATP
Inhibitors (-): 2-(p-nitrobenzyl)benzoxazole; 5-amino-2-(4-fluorophenyl)benzoxazole; 5-amino-2-(4-methylbenzyl)benzoxazole; 5-amino-2-(p-methylbenzyl)benzoxazole; 5-amino-2-phenylbenzoxazole; 5-chloro-2-(4-methylphenyl)benzoxazole; 5-chloro-2-(p-methylphenyl)benzoxalzole; 5-nitro-2-(4-nitrobenzyl)benzoxazole; 5-nitro-2-(p-nitrobenzyl)benzoxazole; 5-nitro-2-phenoxymethyl-benzimidazole; etoposide; not inhibited by camptothecin, 2-phenoxymethylbenzimidazole, 5-amino-2-(p-bromophenyl)benzoxazole, and 2-(p-chlorobenzyl)benzoxazole
IC50: 0.0174 mM for 2-(p-nitrobenzyl)benzoxazole; 0.0223 mM for 5-chloro-2-(4-methylphenyl)benzoxazole; 0.09141 mM for 5-nitro-2-(4-nitrobenzyl)benzoxazole; 0.17 mM for etoposide; 0.1867 mM for 5-amino-4-(p-methylbenzyl)benzoxazole; 0.4878 mM for 5-amino-4-(p-fluorophenyl)benzoxazole; 0.58 mM for 5-amino-4-phenylbenzoxazole
Source tissue: thymus
Names used: DNA topoisomerase II

Goodell, J.R.; Ougolkov, A.V.; Hiasa, H.; Kaur, H.; Remmel, R.; Billadeau, D.D.; Ferguson, D.M. Acridine-based agents with topoisomerase II activity inhibit pancreatic cancer cell proliferation and induce apoptosis (2008), J. Med. Chem., 51, 179-182.
Organisms: Homo sapiens
Substrates and products: supercoiled DNA + ATP + H2O -> catenated DNA networks + ADP + phosphate
Cofactors: ATP
Inhibitors (-): Aclarubicin (catalytic topo II inhibitor); amsacrine (topo II poison); doxorubicin (topo II poison)
Source tissue: BxPC-3 cell; MiaPaCa-2 cell; pancreatic cancer cell; SU.86.86 cell
Names used: topo II; Topoisomerase II

Ryckebusch, A.; Garcin, D.; Lansiaux, A.; Goossens, J.F.; Baldeyrou, B.; Houssin, R.; Bailly, C.; Henichart, J.P. Synthesis, cytotoxicity, DNA interaction, and topoisomerase II inhibition properties of novel indeno[2,1-c]quinolin-7-one and indeno[1,2-c]isoquinolin-5,11-dione derivatives (2008), J. Med. Chem., 51, 3617-3629.
Organisms: Homo sapiens
Substrates and products: supercoiled DNA + ATP + H2O -> catenated DNA networks + ADP + phosphate
Cofactors: ATP
Inhibitors (-): 2,3-dimethoxy-9-(2-dimethylaminoethoxy)-6-(2-dimethylaminoethyl)-6H-indeno[1,2-c]isoquinolin-5,11-dione; 2,3-dimethoxy-9-(2-dimethylaminoethoxy)-6-(3-dimethylaminopropyl)-6H-indeno[1,2-c]isoquinolin-5,11-dione; 3-(2-dimethylaminoethoxy)-6-(2-dimethylaminoethylamino)indeno[2,1-c]quinolin-7-one; 3-(2-pyrrolidin-1-ylethoxy)-6-(2-pyrrolidin-1-ylethylamino)indeno[2,1-c]quinolin-7-one; 3-(3-dimethylaminopropoxy)-6-(3-dimethylaminopropylamino)indeno[2,1-c]quinolin-7-one; 3-hydroxy-6-(2-dimethylaminoethylamino)indeno[2,1-c]quinolin-7-one; 3-hydroxy-6-(2-pyrrolidin-1-ylethylamino)indeno[2,1-c]quinolin-7-one; 3-hydroxy-6-(3-dimethylaminopropylamino)indeno[2,1-c]quinolin-7-one; 6-(2-dimethylaminoethyl)-6H-indeno[1,2-c]isoquinolin-5,11-dione; 6-(3-dimethylaminopropyl)-6H-indeno[1,2-c]isoquinolin-5,11-dione; 8-(2-dimethylaminoethoxy)-6-(2-dimethylaminoethyl)-6H-indeno[1,2-c]isoquinolin-5,11-dione; 8-(2-dimethylaminoethoxy)-6-(3-dimethylaminopropyl)-6Hindeno[1,2-c]isoquinolin-5,11-dione; 9-(2-dimethylaminoethoxy)-6-(2-dimethylaminoethyl)-6H-indeno[1,2-c]isoquinolin-5,11-dione; 9-(2-dimethylaminoethoxy)-6-(3-dimethylaminopropyl)-6Hindeno[1,2-c]isoquinolin-5,11-dione; 9-(2-pyrrolidin-1-ylethoxy)-6-(2-pyrrolidin-1-ylethyl)-6H-indeno[1,2-c]isoquinolin-5,11-dione; 9-hydroxy-6-(2-dimethylaminoethyl)-6H-indeno[1,2-c]isoquinolin-5,11-dione; 9-hydroxy-6-(3-dimethylaminopropyl)-6H-indeno[1,2-c]isoquinolin-5,11-dione; etoposide; MJ-238; MJ-III-65; NSC727357; TAS-103
Source tissue: HL-60 cell; HL-60/MX-2 cell
Names used: Topoisomerase II

Jimenez-Alonso, S.; Orellana, H.C.; Estevez-Braun, A.; Ravelo, A.G.; Perez-Sacau, E.; Machin, F. Design and synthesis of a novel series of pyranonaphthoquinones as topoisomerase II catalytic inhibitors (2008), J. Med. Chem., 51, 6761-6772.
Organisms: Homo sapiens
Protein: TOP2A (P11388)
Substrates and products: supercoiled DNA + ATP + H2O -> catenated DNA networks + ADP + phosphate
Cofactors: ATP
Inhibitors (-): etoposide
Names used: topoIIalpha; Topoisomerase II

Stuchinskaya, T.; Mitchenall, L.A.; Schoeffler, A.J.; Corbett, K.D.; Berger, J.M.; Bates, A.D.; Maxwell, A. How do type II topoisomerases use ATP hydrolysis to simplify DNA topology beyond equilibrium? Investigating the relaxation reaction of nonsupercoiling type II topoisomerases (2008), J. Mol. Biol., 385, 1397-1408.
Organisms: Escherichia coli, Homo sapiens, Saccharomyces cerevisiae
Substrates and products: supercoiled DNA + ATP + H2O -> catenated DNA networks + ADP + phosphate [Escherichia coli, Homo sapiens, Saccharomyces cerevisiae]
Cofactors: ATP (all nonsupercoiling type II topoisomerases require ATP hydrolysis for relaxation) [Escherichia coli, Homo sapiens, Saccharomyces cerevisiae]
Names used: topo II [Saccharomyces cerevisiae]; Topo IIalpha (isoform) [Homo sapiens]; Topo IIbeta (isoform) [Homo sapiens]; topo IV [Escherichia coli]; Topoisomerase II [Homo sapiens, Saccharomyces cerevisiae]; topoisomerase IV [Escherichia coli]

Lin, Y.C.; Li, J.; Irwin, C.R.; Jenkins, H.; DeLange, L.; Evans, D.H. Vaccinia virus DNA ligase recruits cellular topoisomerase II to sites of viral replication and assembly (2008), J. Virol., 82, 5922-5932.
Organisms: Homo sapiens
Substrates and products: supercoiled DNA + ATP + H2O -> catenated DNA networks + ADP + phosphate
Cofactors: ATP
Inhibitors (-): etoposide
Localisation: during infection with Vaccinia virus, topoisomerase IIalpha and IIbeta antigens are recruited to cytoplasmic sites of virus replication
Molecular weight: 174000 Da (Topo IIalpha, SDS-PAGE); 183000 Da (Topo IIbeta, SDS-PAGE)
Names used: Topo IIalpha (isozyme); Topo IIbeta (isozyme); topoisomerase IIalpha (isozyme); topoisomerase IIbeta (isozyme); type II topoisomerase

Srivastava, S.; Joshi, S.; Singh, A.R.; Yadav, S.; Saxena, A.S.; Ram, V.J.; Chandra, S.; Saxena, J.K. Oxygenated chalcones and bischalcones as a new class of inhibitors of DNA topoisomerase II of malarial parasites (2008), Med. Chem. Res., 17, 234-244.
Organisms: Plasmodium berghei
Protein: chloroquine-sensitive and chloroquine-resistant strains
Substrates and products: supercoiled DNA + ATP + H2O -> catenated DNA networks + ADP + phosphate
Cofactors: ATP
Names used: topo II; Topoisomerase II

Warsi, T.H.; Navarro, M.S.; Bachant, J. DNA topoisomerase II is a determinant of the tensile properties of yeast centromeric chromatin and the tension checkpoint (2008), Mol. Biol. Cell, 19, 4421-4433.
Organisms: Saccharomyces cerevisiae
Natural substrates and products: Top2 plays a role in centromeric chromatin compaction
Substrates and products: supercoiled DNA + ATP + H2O -> catenated DNA networks + ADP + phosphate
Cofactors: ATP
Variants: Top2 promotes tension checkpoint arrest and chromatid detachment in Mtw1 mutants with affected kinetochore protein Mtw1
Names used: DNA topoisomerase II; Top2; topo II

Baxter, J.; Diffley, J.F. Topoisomerase II inactivation prevents the completion of DNA replication in budding yeast (2008), Mol. Cell, 30, 790-802.
Organisms: Saccharomyces cerevisiae
Substrates and products: supercoiled DNA + ATP + H2O -> catenated DNA networks + ADP + phosphate
Cofactors: ATP
Variants: catalytically inactive Top2 generates DNA damage before mitosis
Names used: Top2; Topoisomerase II

Lindsay, M.E.; Gluenz, E.; Gull, K.; Englund, P.T. A new function of Trypanosoma brucei mitochondrial topoisomerase II is to maintain kinetoplast DNA network topology (2008), Mol. Microbiol., 70, 1465-1476.
Organisms: Trypanosoma brucei
Protein: cell line 29-13
Natural substrates and products: mitochondrial topoisomerase II maintains kinetoplast DNA network topology by constantly remodeling the network during replication to maintain a proper minicircle density and network structure
Substrates and products: network of DNA rings + ATP + H2O -> monomer DNA circles + ADP + phosphate
Cofactors: ATP
Localisation: mitochondrion
Names used: TOP2mt; Topoisomerase II

Neukam, K.; Pastor, N.; Cortes, F. Tea flavanols inhibit cell growth and DNA topoisomerase II activity and induce endoreduplication in cultured Chinese hamster cells (2008), Mutat. Res., 654, 8-12.
Organisms: Cricetulus griseus
Cofactors: ATP
Inhibitors (-): (+)-catechin; (-)-epicatechin; (-)-epigallocatechin; (-)-epigallocatechin-3-gallate
IC50: 0.0372 mM for (-)-epicatechin; 0.046 mM for (+)-catechin; 3.61 mM for (-)-epigallocatechin; 3.78 mM for (-)-epigallocatechin-3-gallate
Source tissue: CHO-AA8 cell; ovary
Names used: topo II; Topoisomerase II

Park, S.W.; Parrott, A.M.; Fritz, D.T.; Park, Y.; Mathews, M.B.; Lee, C.G. Regulation of the catalytic function of topoisomerase II alpha through association with RNA (2008), Nucleic Acids Res., 36, 6080-6090.
Organisms: Homo sapiens
Protein: TOP2A (P11388)
Natural substrates and products: RNA binding influences the catalytic function of topoisomerase IIalpha to regulate DNA topology, topoisomerase II sequentially interacts with the (G/U)-rich region and poly(A)+ tail of the transcript to regulate the template DNA topology in coordination with transcription termination and poly(A)+ RNA export; topoisomerase IIalpha is a multifunctional enzyme that catalyzes the relaxation of supercoiled DNA, decatenation of interlinked DNA and unknotting of intramolecularly linked DNA by passing a DNA helix through a transient double-strand break in a second helix
Substrates and products: supercoiled DNA + ATP + H2O -> catenated DNA networks + ADP + phosphate
Cofactors: ATP
Subunits: homodimer
Molecular weight: 174400 Da (predicted from amino acid sequence)
Names used: topoisomerase IIalpha

Coelho, P.A.; Queiroz-Machado, J.; Carmo, A.M.; Moutinho-Pereira, S.; Maiato, H.; Sunkel, C.E. Dual role of topoisomerase II in centromere resolution and Aurora B activity (2008), PLoS Biol., 6, e207.
Organisms: Drosophila melanogaster
Natural substrates and products: topoisomerase II ensures proper sister chromatid separation through a direct role in centromere resolution and prevents incorrect microtubule-kinetochore attachments by allowing proper activation of Aurora B kinase, TOPO II activity is required to establish amphitelic kinetochore attachment, TOPO II is required for centromere separation independently of the cohesin complex
Substrates and products: supercoiled DNA + ATP + H2O -> catenated DNA networks + ADP + phosphate
Cofactors: ATP
Activators (+): TOPO II is required to promote Aurora B kinase activity
Source tissue: S2 cell
Names used: topo II; Topoisomerase II

Meczes, E.L.; Gilroy, K.L.; West, K.L.; Austin, C.A. The impact of the human DNA topoisomerase II C-terminal domain on activity (2008), PLoS ONE, 3, e1754.
Organisms: Homo sapiens
Substrates and products: supercoiled DNA + ATP + H2O -> catenated DNA networks + ADP + phosphate
Cofactors: ATP
Variants: S165R (the mutation leads to truncations at the 3' end of the coding sequence of topoIIalpha and topoIIbeta with impaired enzyme function)
Cloning: expressed in Saccharomyces cerevisiae strain JEL1
Names used: topoIIalpha (isozyme); topoIIbeta (isozyme); Topoisomerase II

Wang, Y.; Tsai, Y.; Urena-Rivera, E.; Chen, J. Expression, purification and characterization of recombinant mitochondrial topoisomerase II of kinetoplastid Crithidia fasciculata in High-five insect cells (2008), Protein Expr. Purif., 58, 122-131.
Organisms: Crithidia fasciculata
Substrates and products: supercoiled DNA + ATP + H2O -> catenated DNA networks + ADP + phosphate; supercoiled DNA + ATP + H2O -> relaxed DNA + ADP + phosphate
Cofactors: ATP
Localisation: mitochondrion
Cloning: expressed in High-five insect cells
Names used: Topoisomerase II

Graille, M.; Cladiere, L.; Durand, D.; Lecointe, F.; Gadelle, D.; Quevillon-Cheruel, S.; Vachette, P.; Forterre, P.; van Tilbeurgh, H. Crystal structure of an intact type II DNA topoisomerase: insights into DNA transfer mechanisms (2008), Structure, 16, 360-370.
Organisms: Saccharolobus shibatae
Substrates and products: supercoiled DNA + ATP + H2O -> relaxed DNA + ADP + phosphate (DNA cleavage by topo VI generates two-nucleotide 5'-protruding ends)
Cofactors: ATP (topo VI strictly requires ATP for DNA cleavage)
Inhibitors (-): radicicol
Subunits: heterotetramer (x-ray crystallography)
Molecular weight: 210000 Da (derived from amino acid sequence); 220000 Da (gel filtration)
Crystal structure: hanging drop vapour diffusion method, in complex with the radicicol inhibitor
Purification: Ni2+ affinity column chromatography and heparin column chromatography
Names used: DNA topoisomerase VI; topo VI

Huang, C.P.; Fang, W.H.; Lin, L.I.; Chiou, R.Y.; Kan, L.S.; Chi, N.H.; Chen, Y.R.; Lin, T.Y.; Lin, S.B. Anticancer activity of botanical alkyl hydroquinones attributed to topoisomerase II poisoning (2008), Toxicol. Appl. Pharmacol., 227, 331-338.
Organisms: Homo sapiens
Substrates and products: supercoiled DNA + ATP + H2O -> catenated DNA networks + ADP + phosphate
Cofactors: ATP
Inhibitors (-): 2-[(10Z,13E,15E)-heptadeca-10,13,15-trien-1-yl]benzene-1,4-diol (irreversible inhibition of Topo IIalpha activity through the accumulation of Topo II-DNA cleavable complexes)
Source tissue: HL-60 cell
Names used: topo II; Topoisomerase II

Kik, K.; Studzian, K.; Wasowska-Lukawska, M.; Oszczapowicz, I.; Szmigiero, L. Cytotoxicity and inhibitory properties against topoisomerase II of doxorubicin and its formamidine derivatives (2009), Acta Biochim. Pol., 56, 135-142.
Organisms: Homo sapiens, Mus musculus
Substrates and products: substrate is supercoiled pBR322 DNA [Homo sapiens]
Cofactors: ATP [Mus musculus, Homo sapiens]
Metals and ions: Mg2+ [Mus musculus, Homo sapiens]
Inhibitors (-): doxorubicin (the presence of the formamidino group in the doxorubicin molecule reduced its ability to stimulate DNA cleavage by DNA topoisomerase II) [Homo sapiens, Mus musculus]; etoposide (a DNA topoisomerase II trapping agent with cytotoxic effect) [Mus musculus]; hexamethyleneimine (the presence of the formamidino group in the molecule reduced its ability to stimulate DNA cleavage byDNA topoisomerase II, which is not a primary cellular target for the compound) [Homo sapiens, Mus musculus]; ICRF-187 [Mus musculus]; cytotoxic activity of anthracyclines toward cancer cells, mechanism of DNA break formation by anthracyclines, overview [Homo sapiens]; cytotoxic activity of anthracyclines toward L1210 cells, mechanism of DNA break formation by anthracyclines, and role of the stabilization of DNA topoisomerase II in the mechanism of cell killing by the anthracyclines, overview [Mus musculus]; morpholine (amine derivative of doxorubicin, the presence of the formamidino group in the molecule reduces its ability to stimulate DNA cleavage by DNA topoisomerase II, which is not a primary cellular target for the compound) [Homo sapiens, Mus musculus]
IC50: 0.0000183 mM for doxorubicin (pH 7.5, 37°C, cytotoxicity assay in L1210 cells) [Mus musculus]; 0.0000244 mM for morpholine (pH 7.5, 37°C, cytotoxicity assay in L1210 cells) [Mus musculus]; 0.000026 mM for morpholine (pH 7.5, 37°C, cytotoxicity assay in L1210 cells in presence of inhibitor ICRF-187) [Mus musculus]; 0.0000314 mM for doxorubicin (pH 7.5, 37°C, cytotoxicity assay in L1210 cells in presence of inhibitor ICRF-187) [Mus musculus]; 0.0000908 mM for hexamethyleneimine (pH 7.5, 37°C, cytotoxicity assay in L1210 cells in presence of inhibitor ICRF-187) [Mus musculus]; 0.0000908 mM for hexamethyleneimin (pH 7.5, 37°C, cytotoxicity assay in L1210 cells in presence of inhibitor ICRF-187) [Mus musculus]; 0.000094 mM for hexamethyleneimine (pH 7.5, 37°C, cytotoxicity assay in L1210 cells) [Mus musculus]; 0.000094 mM for hexamethyleneimin (pH 7.5, 37°C, cytotoxicity assay in L1210 cells) [Mus musculus]; 0.000329 mM for etoposide (pH 7.5, 37°C, cytotoxicity assay in L1210 cells) [Mus musculus]; 0.000585 mM for etoposide (pH 7.5, 37°C, cytotoxicity assay in L1210 cells in presence of inhibitor ICRF-187) [Mus musculus]
Localisation: nucleus [Mus musculus, Homo sapiens]
Source tissue: L-1210 cell (leukemia cell line) [Mus musculus]
pH optimum: 7.5 (assay at) [Mus musculus, Homo sapiens]
Temperature optimum: 37 °C (assay at) [Mus musculus, Homo sapiens]
Application: drug development (class of anthracyclines seems to be a good source for selection of anticancer drugs directed toward cancer cells with the developed multidrug resistance attributed to the presence of altered DNA topoisomerase II) [Mus musculus, Homo sapiens]
Names used: Topoisomerase II [Mus musculus, Homo sapiens]

Pham, M.H.; Kondapalli, N.; Reckord, C.L.; Foglesong, P.D. Interleukin-2 induces the activities of DNA topoisomerase I and DNA topoisomerase II in HuT 78 cells (2009), Biochem. Biophys. Res. Commun., 390, 577-580.
Organisms: Homo sapiens
Natural substrates and products: human cells can rapidly activate and deactivate DNA topoisomerase II in response to a signal molecule, the activity of DNA topoisomerase I is highly regulated in HuT 78 cells upon treatment with interleukin-2, overview
Substrates and products: substrate is pBR322 supercoiled DNA
Specific activity: quantitative detection of enzyme activity in Hut-78 cells over several hours after transient induction by interleukin-2, overview
Expression: up-regulated (the enzyme expression is transiently induced up to 11fold by interleukin-2 at 1000 U/ml after 10 h)
Localisation: nucleus (soluble)
Source tissue: HUT-78 cell (a human cutaneous T cell lymphoma cell line); T-cell
pH optimum: 7.4 (assay at)
Temperature optimum: 37 °C (assay at)
Purification: native enzyme partially from Hut 78 cells by nuclear extract preparation
Names used: DNA topoisomerase II

Deweese, J.E.; Osheroff, N. Coordinating the two protomer active sites of human topoisomerase IIalpha: nicks as topoisomerase II poisons (2009), Biochemistry, 48, 1439-1441.
Organisms: Homo sapiens
Substrates and products: topoisomerase II modulates DNA topology by generating double-stranded breaks in DNA. The presence of a nick at one scissile bond dramatically increases the rate of cleavage by human topoisomerase IIalpha at the scissile bond on the opposite strand, mechanism, overview
Activators (+): presence of a nick at one scissile bond dramatically increases the rate of cleavage by human topoisomerase IIalpha at the scissile bond on the opposite strand
Localisation: nucleus
Names used: Topoisomerase II; topoisomerase IIalpha

Furet, P.; Schoepfer, J.; Radimerski, T.; Chene, P. Discovery of a new class of catalytic topoisomerase II inhibitors targeting the ATP-binding site by structure based design. Part I (2009), Bioorg. Med. Chem. Lett., 19, 4014-4017.
Organisms: Homo sapiens
Substrates and products: structure-activity relationship, structure modelling and modelling of ligand docking in the ATP binding pocket, binding mechanism, overview
Cofactors: ATP (modelling of ligand docking in the ATP binding pocket, involves e.g. Asn91, a residue absolutely conserved in the GHKL ATPase family, binding mechanism, overview)
Inhibitors (-): N2-(1,3-benzothiazol-6-yl)-N6-cyclohexyl-9H-purine-2,6-diamine; N2-(1,3-benzothiazol-6-yl)-N6-tert-butyl-9H-purine-2,6-diamine
IC50: 0.0017 mM for N2-(1,3-benzothiazol-6-yl)-N6-tert-butyl-9H-purine-2,6-diamine; 0.0084 mM for N2-(1,3-benzothiazol-6-yl)-N6-cyclohexyl-9H-purine-2,6-diamine
Localisation: nucleus
Names used: topoisomerase II is an ATPase belonging to the GHKL family; Topoisomerase II

Galvez-Peralta, M.; Hackbarth, J.S.; Flatten, K.S.; Kaufmann, S.H.; Hiasa, H.; Xing, C.; Ferguson, D.M. On the role of topoisomerase I in mediating the cytotoxicity of 9-aminoacridine-based anticancer agents (2009), Bioorg. Med. Chem. Lett., 19, 4459-4462.
Organisms: Homo sapiens
Inhibitors (-): (9-([2-(1H-indol-3-yl)ethyl]amino)acridin-3-yl)(4-methylpiperazin-1-yl)methanone; (9-([2-(1H-indol-3-yl)ethyl]amino)acridin-4-yl)(4-methylpiperazin-1-yl)methanone; (9-[(1-benzylpiperidin-4-yl)amino]acridin-3-yl)(4-methylpiperazin-1-yl)methanone; amsacrine; N,N-diethyl-9-([2-(1H-indol-3-yl)ethyl]amino)acridine-3-carboxamide
Localisation: nucleus
Source tissue: carcinoma cell; DU-145 cell; HCT-116 cell; MCF-7 cell; MEL cell (melanoma cells); OCL-3 cell; REH cell (renal carcinoma cells); SU.86.86 cell (pancreatic cancer cells)
Names used: Topoisomerase II

Cho, H.J.; Jung, M.J.; Kwon, Y.; Na, Y. Oxiranylmethyloxy or thiiranylmethyloxy-azaxanthones and -acridone analogues as potential topoisomerase I inhibitors (2009), Bioorg. Med. Chem. Lett., 19, 6766-6769.
Organisms: Homo sapiens
Inhibitors (-): 1-ethyl-3-(benzimidazol-2-yl)-6,8-difluoro-7-(3-methylpiperazin-1-yl)-4(1H)-quinolone (18% and 13% inhibition at 0.1 mM and 0.02 mM, respectively); 1-ethyl-3-(benzimidazol-2-yl)-6-fluoro-7-(1-piperazin-1-yl)-1,8-naphthyridine-4(1H)-one (8% and 30% inhibition at 0.02 mM and 0.1 mM, respectively); 1-ethyl-3-(benzimidazol-2-yl)-6-fluoro-7-(piperazin-1-yl)-4(1H)-quinolone (8.5% and 7% inhibition at 0.02 mM and 0.1 mM, respectively); 3-thiiranylmethyloxy-1-hydroxy-5-azaxanthone (19.5% and 9% inhibition at 0.1 mM and 0.02 mM, respectively); 6,8-bis(oxiran-2-ylmethoxy)benzo[b][1,8]naphthyridin-5(10H)-one (9% and 13% inhibition at 0.02 mM and 0.1 mM, respectively); 6,8-bis(thiiran-2-ylmethoxy)benzo[b][1,8]naphthyridin-5(10H)-one (8.5% and 7% inhibition at 0.02 mM and 0.1 mM, respectively); 6-hydroxy-8-(thiiran-2-ylmethoxy)benzo[b][1,8]naphthyridin-5(10H)-one (8% and 9% inhibition at 0.02 mM and 0.1 mM, respectively); adriamycin; camptothecin; etoposide; inhibitory and cytotoxic potencies of inhibitor compounds, in vivo activity in cancer cell lines, overview. No or poor inhibition by compounds 6, 7, 9, 10, and 11
IC50: inhibitor IC50 values in vivo in different cancer cell lines, overview
Localisation: nucleus
Source tissue: DU-145 cell; HeLa cell; HL-60 cell; HT-29 cell; MDA-MB-231 cell
Names used: Topoisomerase II